# hsa-miR-1286

Organism: Mus musculus
Source: miRTarBase
Content: experimentally tested microRNA to target interactions; genes are those of the organism named

Weak evidence from HITS-CLIP聽, PMID 24038734 (1):
- Hmox1 (heme oxygenase 1)
